Reaction: colistin (MNXM736836) [side 1] = colistin (MNXM736836) [side 2]
Mass and charge balanced. Transport between compartments.

The same reaction in each source database:
- ModelSEED: colistin [inside] = colistin [outside]

Names: TrnRxn_cpd30704

Source identifiers: ModelSEED rxn39157
MetaNetX MNXR182764
